FOXN1 (forkhead box N1)
Homo sapiens, TRRUST v2

Content: regulatory links found by sentence-based text mining and checked by hand

Repressed targets (1):
- DSG4 (desmoglein 4): PMID 19683850
